MNXR146462: L Sorbose exchange

Reaction: L Sorbose (MNXM729619) [side 1] = L Sorbose (MNXM729619) [side 2]
Mass and charge balanced. Transport between compartments.
Compounds:
- L Sorbose (MNXM729619; biggM:srb__L)

The same reaction in each source database:
- BiGG EX_srb__L_e (L Sorbose exchange): L Sorbose C6H12O6 [model boundary] = L Sorbose C6H12O6 [extracellular]
- BiGG SRB_Lt (L sorbose reversible transport): L Sorbose C6H12O6 [cytosol] = L Sorbose C6H12O6 [extracellular]
